A compound

Properties
  Formula: C18H30O3
  Exact mass: 294.2195
  Mol weight: 294.43

Classification
  Lipids > FA  Fatty acyls > FA01 Fatty Acids and Conjugates > FA0115 Heterocyclic fatty acids

Name of this compound: 8-(5-Hexyl-furan-2-yl)-octanoic acid
KEGG compound C13798
Also called: 8-(5-Hexyl-furan-2-yl)-octanoate

Cross-references
  PubChem: 854043
  ChEBI: 34491
  LIPIDMAPS: LMFA01150001
  J-GLOBAL: J464.088H
